Phospholipase D
Organism: Homo sapiens
Source: UniProt family, family

Members (6):
PLD1, PLD2, PLD3, PLD4, PLD5, PLD6